Automatic matches of the figure's words to Homo sapiens gene names (unchecked): TAM, SRC, STAT3

Caption: SRC constitutive activation modulates inflammation and metabolism concurring to tumor microenvironment sustainment in GBM. SRC constitutive activation in GBM is mainly caused by receptor tyrosine kinases (RTKs) aberrant signaling. SRC hyperactivation affects metabolism by inducing the activity of hexokinase (HK), responsible for the formation of glucose-6-phosphate (G-6-P) intermediate, feeding both the pentose phosphate pathway (PPP) and glycolysis. Importantly, SRC aberrant activity directly induces aerobic glycolysis (Warburg effect) causing lactate accumulation and its secretion in the extracellular matrix. SRC aberrant activity is also responsible for the stabilization and activation of transcription factors (i.e., NF-κB, STAT3, HIF1α, and AP-1) inducing the expression of proinflammatory cytokines, chemokines, growth factors, and matrix metalloproteases (MMPs). Massive production of pro-inflammatory molecules and growth factors, glucose deprivation, and lactate accumulation in the extracellular matrix concur with the formation of an important tumor microenvironment in which tumor and nontumor cells cooperate to sustain each other in a positive feedback loop concurring to GBM tumor aggressiveness and invasiveness.
Paper: SRC Kinase in Glioblastoma: News from an Old Acquaintance. Claudia Cirotti, et al. Cancers (Basel). 2020 Jun;12(6):1558. PMC7352599, F2
Pathway figure: SRC constitutive activation modulates inflammation and metabolism concurring to tumor microenvironment sustainment in GBM
